# 1-allyl-2-[3-(isopropylamino)propoxy]-9H-carbazole
Type: synthetic organic

Targets:
- squalene synthase [Fdft1] (inhibitor, inhibition; pIC50 7.2; rat; PMID 15498666)
- squalene synthase [FDFT1] (inhibitor, inhibition; pIC50 7.5; human; PMID 15498666)